MNXR185865: reaction in the MetaNetX namespace

Reaction: glycyrrhetinate + Flavin + H2O = Reduced flavin + O2 + glycyrrhetaldehyde
Not balanced or not checked.

The same reaction in each source database:
- ModelSEED rxn44671: O2 + Reduced flavin + glycyrrhetaldehyde = H2O + 2 H+ + Flavin + 3-beta-hydroxyglycyrrhetinate
